Organism: Homo sapiens

Regulation collected from pathway and interaction resources:
1. Binding partners, no direction known: PTN [HPRD, SPIKE; PMID 16169070, 17145710]

Intercellular roles and location: intracellular

Target: SUPT7L
Identifier: O94864
Protein name: STAGA complex 65 subunit gamma